sudan red
Bos taurus, Comparative Toxicogenomics Database, MeSH C033003

Sudan red binds to protein:
- CAT (PMID 28613393)
